References for The Raffinose Porin (RafY) Family (TC 1.B.15)
============================================================

Andersen, C., D. Krones, C. Ulmke, K. Schmid and R. Benz (1998). The porin RafY encoded by the raffinose plasmid pRSD2 of Escherichia coli forms a general diffusion pore and not a carbohydrate-specific porin. Eur. J. Biochem. 254: 679-684.
Ulmke, C., J.W. Lengeler and K. Schmid (1997). Identification of a new porin, RafY, encoded by raffinose plasmid pRSD2 of Escherichia coli. J. Bacteriol. 179: 5783-5788.